# Choline (DCF)
KEGG drug D07690
Also called: Choline ion; Choline cation

Properties:
- Formula: C5H14NO
- Exact mass: 104.1075
- Mol weight: 104.17

Efficacy:
- Choleretic

Comment:
- Same as: C00114

Cross-references:
- CAS: 62-49-7
- PubChem: 96024459
- ChEBI: 15354
- PDB-CCD: CHT[PDBj]
- LigandBox: D07690
- J-GLOBAL: J4.822D
